Chst4 (MGI:MGI:1349479)
GO-CAM causal activity model. Organism: Mus musculus.

Annotated activities:
- Chst4 acts causally upstream of or within protein sulfation (occurs in lymph node) [PMID 14597732]
- Chst4 acts causally upstream of or within leukocyte tethering or rolling (occurs in lymphocyte; occurs in venule) [PMID 14597732]